Reaction: Reduced acceptor + 2,5-didehydro-D-gluconate = 2-dehydro-D-gluconate + Acceptor
Not balanced or not checked.
Compounds:
- Reduced acceptor (MNXM1102419; keggC:C00030)
- 2,5-didehydro-D-gluconate (MNXM936; chebi:11449), C6H7O7, charge -1, SMILES O=C([O-])C(=O)[C@@H](O)[C@H](O)C(=O)CO
- 2-dehydro-D-gluconate (MNXM582; chebi:16808), C6H9O7, charge -1, SMILES O=C([O-])C(=O)[C@@H](O)[C@H](O)[C@H](O)CO
- Acceptor (MNXM8975; keggC:C00028)

The same reaction in each source database:
- KEGG: 2-Keto-D-gluconic acid + Acceptor <=> 2,5-Didehydro-D-gluconate + Reduced acceptor

Names: 2-dehydro-D-gluconate:acceptor 2-oxidoreductase; dehydrogluconate dehydrogenase
EC numbers: 1.1.99.4 (dehydrogluconate dehydrogenase)
Source identifiers: KEGG R07153
MetaNetX MNXR110852
